S-adenosylmethioninamine biosynthesis in Clostridium beijerinckii (strain ATCC 51743 / NCIMB 8052) (Clostridium acetobutylicum)

Class: Amine and polyamine biosynthesis

Sub-pathway: S-adenosylmethioninamine from S-adenosyl-L-methionine
Step 1 of 1: S-adenosylmethionine decarboxylase proenzyme, gene speD (Cbei_4412), UniProt A6M1P1, EC 4.1.1.50
  S-adenosyl-L-methionine + H(+) = S-adenosyl 3-(methylsulfanyl)propylamine + CO2 [RHEA:15981]
  Cofactors: pyruvate
  Function: Catalyzes the decarboxylation of S-adenosylmethionine to S-adenosylmethioninamine (dcAdoMet), the propylamine donor required for the synthesis of the polyamines spermine and spermidine from the diamine putrescine.
  Evidence for the pathway: by sequence model
